L-methionine biosynthesis via de novo pathway in Helicobacter pylori (strain J99 / ATCC 700824) (Campylobacter pylori J99)

Class: Amino-acid biosynthesis

Sub-pathway: L-homoserine from L-aspartate
Step 1 of 3: Aspartokinase, gene lysC (jhp_1150), UniProt Q9ZJZ7, EC 2.7.2.4
  L-aspartate + ATP = 4-phospho-L-aspartate + ADP [RHEA:23776]
Step 2 of 3: Aspartate-semialdehyde dehydrogenase, gene asd (jhp_1114), UniProt Q9ZK28, EC 1.2.1.11
  L-aspartate 4-semialdehyde + phosphate + NADP(+) = 4-phospho-L-aspartate + NADPH + H(+) [RHEA:24284]
  Function: Catalyzes the NADPH-dependent formation of L-aspartate-semialdehyde (L-ASA) by the reductive dephosphorylation of L-aspartyl-4-phosphate.
  Evidence for the pathway: by sequence model
Step 3 of 3: Homoserine dehydrogenase, gene hom (jhp_0761), UniProt Q9ZL20, EC 1.1.1.3
  L-aspartate 4-semialdehyde + NADPH + H(+) => L-homoserine + NADP(+) [RHEA:15761]
  L-aspartate 4-semialdehyde + NADH + H(+) => L-homoserine + NAD(+) [RHEA:15757]
  Cofactors: a metal cation
  Evidence for the pathway: by similarity
